BE 2254
organism not stated, Comparative Toxicogenomics Database, MeSH C010652

Interactions in context:
- sertindole inhibits the reaction [BE 2254 binds to ADRA1A protein] (PMID 11596272)
- sertindole inhibits the reaction [BE 2254 binds to ADRA1B protein] (PMID 11596272)
- sertindole inhibits the reaction [BE 2254 binds to ADRA1D protein] (PMID 11596272)
